Gene expression profiling of spontaneously occurring canine mammary tumours: Insight into gene networks and pathways linked to cancer pathogenesis
Gene expression profiling of spontaneously occurring canine mammary tumours: Insight into gene networks and pathways linked to cancer pathogenesis. Shahid Hussain, et al. PLoS One. 2018;13(12):e0208656. PMC6281268, F6

. The top-ranked enriched canonical pathway identified in malignant CMTs using IPA: Cyclins and cell cycle regulation pathway.

Automatic matches of the figure's words to Homo sapiens gene names (unchecked): ATM, ATR, GSK3B, WEE1, MYT1, CDC25A
